Organism: Saccharomyces cerevisiae S288C
EC: 2.7.4.24
Location: Cytoplasm. Cytoplasm, cytoskeleton
General function: Involved in acid phosphatase activity
Specific function: Bifunctional inositol kinase that catalyzes the formation of diphosphoinositol pentakisphosphate (InsP7 or PP- InsP5) and bi-diphosphoinositol tetrakisphosphate (InsP8 or PP2- InsP4). Converts inositolitol hexakisphosphate (InsP6) to InsP7. Also able to convert InsP7 to InsP8. Probably specifically mediates the formation of 4PP-InsP5 and 6PP-InsP5 InsP7 isomers but not of 5PP-IP5 InsP7 isomer. Required for maintaining celllular integrity, normal growth and interactions with the ARP complex. Acts as a regulator of the PHO80-PHO85 cyclin/cyclin-dependent kinase (CDK) complex, thereby regulating signaling of phosphate availability. Required for the function of the cortical actin cytoskeleton, possibly by participating in correct F-actin localization and ensuring polarized growth

Reactions
water + 4-Diphospho-1D-myo-inositol pentakisphosphate <=> Myo-Inositol hexakisphosphate + phosphate + hydron
5-Diphosphoinositol pentakisphosphate + phosphate + hydron <=> 4,5-Bis(diphospho)-1D-myo-inositol tetrakisphosphate + water
5-Diphosphoinositol pentakisphosphate + phosphate + hydron <=> water + 5,6-Bis(diphospho)-1D-myo-inositol tetrakisphosphate
water + 6-Diphospho-1D-myo-inositol pentakisphosphate <=> Myo-Inositol hexakisphosphate + phosphate + hydron

Metabolites
5-Diphosphoinositol pentakisphosphate; Adenosine triphosphate; Myo-Inositol hexakisphosphate; 4-Diphospho-1D-myo-inositol pentakisphosphate; 4,5-Bis(diphospho)-1D-myo-inositol tetrakisphosphate; 5,6-Bis(diphospho)-1D-myo-inositol tetrakisphosphate; 6-Diphospho-1D-myo-inositol pentakisphosphate; hydron; water; ADP; Inositol 1,3,4,5,6-pentakisphosphate

Gene Ontology
Function: catalytic activity; hydrolase activity; hydrolase activity, acting on ester bonds; phosphoric ester hydrolase activity; phosphatase activity; acid phosphatase activity

References
PMID 9169871, PMID 10388810, PMID 14562095, PMID 14562106, PMID 15665377, PMID 17330950, PMID 17563356, PMID 17412958, PMID 17412959, PMID 18407956

Protein: Inositol hexakisphosphate and diphosphoinositol-pentakisphosphate kinase (VIP1, YLR410W, UniProt Q06685); also called InsP6 and PP-IP5 kinase